heme arginate
Canis lupus familiaris, Comparative Toxicogenomics Database, MeSH C048849

Heme arginate results in increased activity of protein:
- HMBS, HMOX1 (PMID 3580703)

Heme arginate results in decreased activity of protein:
- CYP1A1 (PMID 3580703)
